TMEM150A
Organism: Homo sapiens
Identifier: Q86TG1
Protein name: Transmembrane protein 150A

Regulation collected from pathway and interaction resources:
AR (Androgen receptor) regulates transcription of TMEM150A [HTRIdb; PMID 20610535]
HIF1A (Hypoxia-inducible factor 1-alpha) regulates transcription of TMEM150A [HTRIdb; PMID 19828020]

Intercellular roles and location: cell surface, intracellular, plasma membrane, transmembrane